Glucoerucin (cpd05321) in ModelSEED biochemistry

formula C12H22NO9S3, charge -1, mass 420.0; SMILES CSCCCC/C(=N/OS(=O)(=O)[O-])S[C@@H]1O[C@H](CO)[C@@H](O)[C@H](O)[C@H]1O; InChIKey GKUMMDFLKGFCKH-AHMUMSBHSA-M

Synonyms: 1-S-[(1Z)-5-(methylsulfanyl)-N-(sulfonatooxy)pentanimidoyl]-1-thio-beta-D-glucopyranose; 4-(methylsulfanyl)butyl-glucosinolate; 4-(methylthio)butyl-glucosinolate; 4-Methylthiobutyl glucosinolate; 4-methylthiobutyl glucosinolate; 4-methylthiobutylglucosinolate; beta-D-glucopyranose, 1-thio-, 1-[5-(methylthio)-N-(sulfooxy)pentanimidate]; glucopyranose, 1-thio-, 1-[5-(methylthio)valerohydroximate], NO-(hydrogen sulfate), beta-D-

KEGG C08409; MetaCyc CPDQT-281; ChEBI 5404

Formed in:
- 3-phosphoadenylylsulfate + 4-Methylthiobutyl-desulfoglucosinolate <=> Adenosine 3-5-bisphosphate + H+ + Glucoerucin (rxn14362, EC 2.8.2.-)
Consumed in:
- O2 + 2 H+ + Glucoerucin => H2O + Glucoraphanin (rxn27060)
- NADPH + O2 + H+ + Glucoerucin => H2O + NADP + Glucoraphanin (rxn45613)
- H2O + Glucoerucin <=> D-Glucose + H+ + 2-[4-(methylsulfanyl)butyl]-thiohydroximate-O-sulfate (rxn48089)